Pathway figure: ECM remodeling in hypertensive heart disease
Paper: ECM remodeling in hypertensive heart disease. Bradford C. Berk, et al. J Clin Invest. 2007 Mar 1;117(3):568-575. PMC1804378, Figure 4
Candidate Homo sapiens genes, from OCR of the figure and alias matching: MAP2K1, MAP2K2, MAPK8, MAPK1, ACTG2, MAPK10, ACTA2, GRB2, MAPK9, MAPK3, ACTG1, ACTB, ACTC1, ACTA1

Caption: Dystroglycan (DG) is a key component of the dystrophin-associated glycoprotein complex that provides mechanical support to the sarcolemma. β-Dystroglycan is the transmembrane subunit, and its extracellular domain noncovalently binds α-dystroglycan. Laminin is a major component of the basal laminae and a prominent protein in the endomysium. The binding of laminin to dystroglycan activates a growth factor receptor–bound protein 2–RAC1–PAK1–JNK (GRB2-RAC1-PAK1-JNK) pathway that promotes hypertrophy, an initial adaptive response to increased pressure. Decreased expression of laminin, as might occur during the transition to heart failure, might impair survival signaling to cardiomyocytes and predispose them to apoptosis, similar to the pathology in skeletal muscle dystrophies. Direct association between dystroglycan and MEK and between dystroglycan and ERK was recently demonstrated (). MEK-dystroglycan association was localized to membrane ruffles, while ERK-dystroglycan association was found in focal adhesions. It is not known how these interactions are regulated.
